Butyric Acid (part 1 of 2)
Homo sapiens, Comparative Toxicogenomics Database, MeSH D020148

Butyric Acid results in increased expression of mRNA:
- ALAS2, ALOX5, APLP1, ARID5B, C3, CD302, CD9, CORO1A, CSF1, CTSE, CXADR, DDIT4, DNM1, DSP, EEF1A2, ELOVL2, ERBB3, ETNK2, FABP6, FASN, GNG12, GPSM2, GSN, HBZ, HLA-A, HLA-B, HLA-DPB1, ID1, ID2, ID3, IER3, IGFBP4, INSIG1, ITGB3, KIT, LAMC1, LPCAT1, LPCAT2, LYZ, MS4A3, NOTCH2, PROCR, PTPRF, PTPRU, RAB3A, RRAS, RTN4RL2, SERPING1, SNCB, STAT5B, THBS1 (PMID 34581912)
- ABCG2, AKR1C3, ALDH1A1, CYP1A1, CYP1A2, CYP2B6, CYP2C8, CYP2D6, CYP3A5, GSTA3, GSTA4, NAT1, NAT2, NQO1, SULT1A1, UGT1A1, UGT1A4, UGT1A6 (PMID 30439556)
- DYRK3, FAM117A, HEY1, IFI6, NEU1, RAB11FIP1, RGL1, RNF24, TBC1D16, TMOD2 (PMID 33770205)
- CCL2, IL18, IL6, KITLG, PTGS1, PTGS2, TGFB1, TGFB3, TNF (PMID 17928716)
- CLEC7A, CXCL8, TLR1, TLR6 (PMID 15196572)
- EP300, KLK3, NCOR2 (PMID 23524101)
- GATA1, HMBS, NFE2 (PMID 10656287)
- HBG2, OGA (PMID 27231347)
- MIR122, OCLN (PMID 36473683)
- ABCB1 (PMID 15711177)
- ALB (PMID 25084468)
- CGA (PMID 1693837)
- GATA2 (PMID 14757314)
- KAT5 (PMID 21555914)
- PARK7 (PMID 21372141)
- PPARG (PMID 10833422)
- SIRT4 (PMID 39241941)
- TPH1 (PMID 36539404)

Butyric Acid results in decreased expression of mRNA:
- ATF5, CCNB2, CFH, CTH, FCER1A, IGF1, IL20RB, JAK2, MYO16, NFKB1, NMI, PDE3B, PSMC2, PTPRC, SCN9A, SOS2, SQSTM1, TP53 (PMID 34581912)
- DTWD1, FAS, GPR183, PPIL1, SRSF4, TMEM87A (PMID 33770205)
- COMT, EPHX1, GSTP1, NFE2L2 (PMID 30439556)
- AR, KLK3 (PMID 23524101)
- JUN, MYC (PMID 9007151)
- LDHA, SLC2A1 (PMID 39241941)
- CDK6 (PMID 19435910)
- MBP (PMID 22927334)
- OGT (PMID 27231347)

Butyric Acid results in increased expression of protein:
- ABHD14B, ACAT2, ACTR3, ALDH1A2, FUBP1, HSD17B10, MS4A3, PRDX3 (PMID 34581912)
- ATG3, BECN1, DDIT3, ERN1, HSPA5 (PMID 26784903)
- EPX, PRG2 (PMID 14769150)
- KAT5, SRSF2 (PMID 21555914)
- ATG5 (PMID 28600122)
- BAX (PMID 11964082)
- CDKN1A (PMID 15715472)
- CGA (PMID 1693836)
- GYPA (PMID 14757314)
- KLK3 (PMID 23524101)
- OGA (PMID 27231347)
- PARK7 (PMID 21372141)
- PPARG (PMID 10833422)
- SIRT4 (PMID 39241941)

Butyric Acid results in decreased expression of protein:
- ACTR1A, ANXA4, CFL1, CNPY2, H4C8, LMNA, NAP1L1, PDCD6IP, PRDX1, PSMC2, PSMD4, TKT, TUBA1C, TXNDC17, UBE2N (PMID 34581912)
- HIF1A, LDHA, SLC2A1 (PMID 39241941)
- AR (PMID 23524101)
- CDK6 (PMID 19435910)
- OGT (PMID 27231347)

Butyric Acid results in decreased phosphorylation of protein:
- AKT1, MTOR (PMID 28600122)
- SRSF2 (PMID 21555914)

Butyric Acid results in increased phosphorylation of protein:
- MAPK1, MAPK3, MAPK8 (PMID 28600122)

Butyric Acid results in decreased stability of mRNA:
- B2M, CGA (PMID 1693837)

Butyric Acid results in increased activity of protein:
- ELK1 (PMID 15103026)
- NQO1 (PMID 30439556)

Butyric Acid results in increased acetylation of protein:
- H3-4 (PMID 14576182)
- H4C16 (PMID 15103026)

Butyric Acid affects the localization of protein:
- SRPK1, SRPK2 (PMID 21555914)

Butyric Acid results in decreased O-linked glycosylation of protein:
- CHD4 (PMID 27231347)

Butyric Acid results in increased secretion of protein:
- CXCL8 (PMID 15196572)

Butyric Acid affects the splicing of mutant form:
- FAH (PMID 23895425)

Butyric Acid results in increased cleavage of protein:
- PARP1 (PMID 27830268)

Butyric Acid affects the activity of protein:
- SOD1 (PMID 10656287)

Butyric Acid results in decreased activity of protein:
- SOD2 (PMID 10656287)

Interactions in context:
- [Butyric Acid co-treated with Benzo(a)pyrene] results in increased expression of AKR1C1 mRNA (PMID 30439556)
- Benzo(a)pyrene promotes the reaction [Butyric Acid results in increased expression of AKR1C3 mRNA] (PMID 30439556)
- [Butyric Acid co-treated with Benzo(a)pyrene] results in increased expression of AKR1C3 mRNA (PMID 30439556)
- Butyric Acid inhibits the reaction [Benzo(a)pyrene results in increased expression of AKR1C3 mRNA] (PMID 30439556)
- Butyric Acid promotes the reaction [Benzo(a)pyrene results in increased expression of AKR1C3 mRNA] (PMID 30439556)
- Acetylcysteine inhibits the reaction [Butyric Acid results in decreased phosphorylation of AKT1 protein] (PMID 28600122)
- Benzo(a)pyrene promotes the reaction [Butyric Acid results in increased expression of ALDH1A1 mRNA] (PMID 30439556)
- Acetylcysteine inhibits the reaction [Butyric Acid results in increased expression of ATG5 protein] (PMID 28600122)
- [Butyric Acid co-treated with Sulfaphenazole] inhibits the reaction [Oxalic Acid results in increased expression of BAX mRNA] (PMID 37414240)
- [Butyric Acid co-treated with Sulfaphenazole] inhibits the reaction [Oxalic Acid results in decreased expression of BCL2 mRNA] (PMID 37414240)
- Acetylcysteine inhibits the reaction [Butyric Acid results in increased expression of BECN1 protein] (PMID 28600122)
- BMI1 protein results in decreased susceptibility to Butyric Acid (PMID 24571310)
- Butyric Acid inhibits the reaction [Oxygen deficiency results in increased expression of CA9 protein] (PMID 26305601)
- [Butyric Acid co-treated with Sulfaphenazole] inhibits the reaction [Oxalic Acid results in increased expression of CASP3 mRNA] (PMID 37414240)
- [Butyric Acid co-treated with Sulfaphenazole] inhibits the reaction [Oxalic Acid results in increased expression of CCL2 mRNA] (PMID 37414240)
- [Butyric Acid co-treated with Sulfaphenazole] inhibits the reaction [Oxalic Acid results in increased expression of CD44 mRNA] (PMID 37414240)
- [Butyric Acid co-treated with Quercetin] results in increased expression of CDKN1A protein (PMID 25070040)
- [Butyric Acid results in increased expression of SRSF2 protein] which results in increased expression of CDKN1A mRNA (PMID 21555914)
- [Butyric Acid results in increased expression of SRSF2 protein] which results in increased expression of CDKN1A protein (PMID 21555914)
- [Theophylline co-treated with Butyric Acid] results in increased expression of CGA mRNA (PMID 1693836)
- Theophylline inhibits the reaction [Butyric Acid results in decreased stability of CGA mRNA] (PMID 1693837)
- Theophylline promotes the reaction [Butyric Acid results in increased expression of CGA protein] (PMID 1693836, 1693837)
- Butyric Acid inhibits the reaction [CHD4 protein binds to OGT protein] (PMID 27231347)
- Butyric Acid inhibits the reaction [thiamet G results in increased O-linked glycosylation of CHD4 protein] (PMID 27231347)
- [Butyric Acid co-treated with Glucans] results in increased secretion of CXCL8 protein (PMID 15196572)
- [Butyric Acid co-treated with Zymosan] results in increased secretion of CXCL8 protein (PMID 15196572)
- [Benzo(a)pyrene co-treated with Butyric Acid] results in increased expression of CYP1A1 mRNA (PMID 36399157)
- Benzo(a)pyrene promotes the reaction [Butyric Acid results in increased expression of CYP1A1 mRNA] (PMID 30439556)
- Butyric Acid inhibits the reaction [HDAC1 protein binds to CYP1A1 enhancer] (PMID 27830268)
- Butyric Acid promotes the reaction [Benzo(a)pyrene results in increased expression of CYP1A1 mRNA] (PMID 27830268, 30439556)
- Butyric Acid promotes the reaction [Benzo(a)pyrene results in increased expression of CYP1A1 protein] (PMID 27830268)
- Butyric Acid promotes the reaction [[Benzo(a)pyrene results in increased expression of CYP1A1 protein] which results in increased chemical synthesis of benzo(a)pyrene-DNA adduct] (PMID 27830268)
- Butyric Acid promotes the reaction [Tetrachlorodibenzodioxin results in increased activity of CYP1A1 protein] (PMID 27830268)
- Butyric Acid promotes the reaction [Tetrachlorodibenzodioxin results in increased expression of CYP1A1 mRNA] (PMID 31621310)
- Benzo(a)pyrene promotes the reaction [Butyric Acid results in increased expression of CYP1A2 mRNA] (PMID 30439556)
- Butyric Acid promotes the reaction [Benzo(a)pyrene results in increased expression of CYP1A2 mRNA] (PMID 30439556)
- Butyric Acid promotes the reaction [Benzo(a)pyrene results in increased expression of CYP1B1 mRNA] (PMID 27830268, 30439556)
- Butyric Acid promotes the reaction [biochanin A results in increased expression of CYP1B1 mRNA] (PMID 31621310)
- Butyric Acid promotes the reaction [Tetrachlorodibenzodioxin results in increased expression of CYP1B1 mRNA] (PMID 31621310)
- [Butyric Acid co-treated with Sulfaphenazole] inhibits the reaction [Oxalic Acid results in increased expression of CYP2C9 mRNA] (PMID 37414240)
- Butyric Acid inhibits the reaction [Oxalic Acid results in increased expression of CYP2C9 mRNA] (PMID 37414240)
- Butyric Acid inhibits the reaction [[DCXR protein co-treated with NADP] results in increased reduction of Diacetyl] (PMID 28595002)
- U 0126 inhibits the reaction [Butyric Acid results in increased activity of ELK1 protein] (PMID 15103026)
- Benzo(a)pyrene affects the reaction [Butyric Acid results in decreased expression of EPHX1 mRNA] (PMID 30439556)
- Cycloheximide inhibits the reaction [Butyric Acid results in increased expression of ERN1 protein] (PMID 26784903)
- Plicamycin inhibits the reaction [Butyric Acid results in increased expression of ERN1 protein] (PMID 26784903)
- Butyric Acid promotes the reaction [Estradiol results in increased activity of ESR2 protein] (PMID 15103026)
- Acetylcysteine inhibits the reaction [Butyric Acid results in increased expression of GATA1 mRNA] (PMID 10656287)
- chebulinic acid inhibits the reaction [Butyric Acid results in increased expression of GATA1 mRNA] (PMID 14769215)
- pyrrolidine dithiocarbamic acid inhibits the reaction [Butyric Acid results in increased expression of GATA1 mRNA] (PMID 10656287)
- Quercetin inhibits the reaction [Butyric Acid results in increased expression of GATA1 mRNA] (PMID 10656287)
- tellimagrandin I inhibits the reaction [Butyric Acid results in increased expression of GATA1 mRNA] (PMID 14757314)
- chebulinic acid promotes the reaction [Butyric Acid results in increased expression of GATA2 mRNA] (PMID 14769215)
- tellimagrandin I promotes the reaction [Butyric Acid results in increased expression of GATA2 mRNA] (PMID 14757314)
- tellimagrandin I inhibits the reaction [Butyric Acid results in increased expression of GYPA protein] (PMID 14757314)
- Butyric Acid promotes the reaction [Benzo(a)pyrene results in increased expression of and results in increased phosphorylation of H2AX protein] (PMID 36399157)
- Butyric Acid inhibits the reaction [Oxalic Acid results in increased expression of HDAC1 mRNA] (PMID 37414240)
- Butyric Acid inhibits the reaction [Oxalic Acid results in increased expression of HDAC2 mRNA] (PMID 37414240)
- Butyric Acid inhibits the reaction [Oxalic Acid results in increased expression of HDAC3 mRNA] (PMID 37414240)
- Butyric Acid promotes the reaction [SRSF2 protein binds to HDAC6 protein] (PMID 21555914)
- HDAC6 protein promotes the reaction [Butyric Acid results in increased expression of SRSF2 protein] (PMID 21555914)
- Butyric Acid inhibits the reaction [Oxalic Acid results in increased expression of HDAC8 mRNA] (PMID 37414240)
- Butyric Acid promotes the reaction [Cycloheximide results in decreased expression of HIF1A protein] (PMID 39241941)
- Chloroquine inhibits the reaction [Butyric Acid results in decreased expression of HIF1A protein] (PMID 39241941)
- SIRT4 protein affects the reaction [Butyric Acid results in decreased expression of HIF1A protein] (PMID 39241941)
- Acetylcysteine inhibits the reaction [Butyric Acid results in increased expression of HMBS mRNA] (PMID 10656287)
- chebulinic acid inhibits the reaction [Butyric Acid results in increased expression of HMBS mRNA] (PMID 14769215)
- pyrrolidine dithiocarbamic acid inhibits the reaction [Butyric Acid results in increased expression of HMBS mRNA] (PMID 10656287)
- Quercetin inhibits the reaction [Butyric Acid results in increased expression of HMBS mRNA] (PMID 10656287)
- tellimagrandin I inhibits the reaction [Butyric Acid results in increased expression of HMBS mRNA] (PMID 14757314)
- Cycloheximide inhibits the reaction [Butyric Acid results in increased expression of HSPA5 protein] (PMID 26784903)
- Plicamycin inhibits the reaction [Butyric Acid results in increased expression of HSPA5 protein] (PMID 26784903)
- Butyric Acid results in decreased expression of and results in increased phosphorylation of HSPB1 protein (PMID 34581912)
- Butyric Acid affects the reaction [[lipopolysaccharide, Escherichia coli O111 B4 co-treated with IFNG protein] results in increased secretion of IL1B protein] (PMID 33130239)
- Butyric Acid promotes the reaction [[lipopolysaccharide, Escherichia coli O111 B4 co-treated with IFNG protein] results in increased secretion of TNF protein] (PMID 33130239)
- [Gallic Acid co-treated with Butyric Acid co-treated with verbascose] affects the reaction [[lipopolysaccharide, Escherichia coli O111 B4 co-treated with IFNG protein] results in increased secretion of IL1B protein] (PMID 33130239)
- Butyric Acid promotes the reaction [KAT5 protein results in increased acetylation of SRSF2 protein] (PMID 21555914)
- Butyric Acid promotes the reaction [SRSF2 protein binds to KAT5 protein] (PMID 21555914)
- KAT5 protein promotes the reaction [Butyric Acid results in increased expression of SRSF2 protein] (PMID 21555914)
- SIRT4 protein affects the reaction [Butyric Acid results in decreased expression of LDHA mRNA] (PMID 39241941)
- SIRT4 protein affects the reaction [Butyric Acid results in decreased expression of LDHA protein] (PMID 39241941)
- [1'-acetoxychavicol acetate co-treated with Butyric Acid] results in increased phosphorylation of MAPK1 protein (PMID 24480522)
- Acetylcysteine inhibits the reaction [Butyric Acid results in increased phosphorylation of MAPK1 protein] (PMID 28600122)
- [1'-acetoxychavicol acetate co-treated with Butyric Acid] results in increased phosphorylation of MAPK3 protein (PMID 24480522)
- Acetylcysteine inhibits the reaction [Butyric Acid results in increased phosphorylation of MAPK3 protein] (PMID 28600122)
- Acetylcysteine inhibits the reaction [Butyric Acid results in increased phosphorylation of MAPK8 protein] (PMID 28600122)
- [Decitabine co-treated with Butyric Acid] inhibits the reaction [Cadmium results in decreased expression of MGMT mRNA] (PMID 27186882)
- Acetylcysteine inhibits the reaction [Butyric Acid results in decreased phosphorylation of MTOR protein] (PMID 28600122)
- [Benzo(a)pyrene co-treated with Butyric Acid] results in increased expression of NAT2 mRNA (PMID 30439556)
- Acetylcysteine inhibits the reaction [Butyric Acid results in increased expression of NFE2 mRNA] (PMID 10656287)
- chebulinic acid inhibits the reaction [Butyric Acid results in increased expression of NFE2 mRNA] (PMID 14769215)
- pyrrolidine dithiocarbamic acid inhibits the reaction [Butyric Acid results in increased expression of NFE2 mRNA] (PMID 10656287)
- Quercetin inhibits the reaction [Butyric Acid results in increased expression of NFE2 mRNA] (PMID 10656287)
- tellimagrandin I inhibits the reaction [Butyric Acid results in increased expression of NFE2 mRNA] (PMID 14757314)
- [Benzo(a)pyrene co-treated with Butyric Acid] results in increased activity of NQO1 protein (PMID 30439556)
- Benzo(a)pyrene promotes the reaction [Butyric Acid results in increased activity of NQO1 protein] (PMID 30439556)
- Benzo(a)pyrene promotes the reaction [Butyric Acid results in increased expression of NQO1 mRNA] (PMID 30439556)
- [Butyric Acid co-treated with Lipopolysaccharides] results in increased expression of PPARG mRNA (PMID 29751049)
- Butyric Acid inhibits the reaction [Oxygen deficiency results in increased expression of PROM1 protein] (PMID 26305601)
- [Butyric Acid co-treated with Quercetin] results in decreased phosphorylation of RB1 protein (PMID 25070040)
- SIRT4 protein affects the reaction [Butyric Acid results in decreased expression of SLC2A1 mRNA] (PMID 39241941)
- SIRT4 protein affects the reaction [Butyric Acid results in decreased expression of SLC2A1 protein] (PMID 39241941)
- Butyric Acid inhibits the reaction [sodium arsenite results in decreased expression of SLBP mRNA] (PMID 25266719)
- [Butyric Acid co-treated with Sulfaphenazole] inhibits the reaction [Oxalic Acid results in increased expression of SPP1 mRNA] (PMID 37414240)
- Butyric Acid inhibits the reaction [Lipopolysaccharides results in increased expression of SREBF1 mRNA] (PMID 29751049)
- [Butyric Acid co-treated with Benzo(a)pyrene] results in increased expression of SULT1A1 mRNA (PMID 30439556)
- [1'-acetoxychavicol acetate co-treated with Butyric Acid] results in increased phosphorylation of TP53 protein (PMID 24480522)
- Benzo(a)pyrene promotes the reaction [Butyric Acid results in increased expression of UGT1A1 mRNA] (PMID 30439556)
- [Butyric Acid co-treated with Benzo(a)pyrene] results in increased expression of UGT1A1 mRNA (PMID 30439556)
- Butyric Acid promotes the reaction [Benzo(a)pyrene results in increased expression of UGT1A1 mRNA] (PMID 30439556)
- Butyric Acid promotes the reaction [Tetrachlorodibenzodioxin results in increased expression of UGT1A1 mRNA] (PMID 31621310)
- Benzo(a)pyrene promotes the reaction [Butyric Acid results in increased expression of UGT1A4 mRNA] (PMID 30439556)

Effects on cell and tissue processes:
- 1'-acetoxychavicol acetate promotes the reaction [Butyric Acid results in increased apoptotic DNA fragmentation], in Hep G2 Cells (PMID 24480522)
- Butyric Acid promotes the reaction [1'-acetoxychavicol acetate results in increased apoptotic DNA fragmentation], in Hep G2 Cells (PMID 24480522)
- Butyric Acid results in increased apoptotic DNA fragmentation, in Hep G2 Cells (PMID 24480522)
- Bucladesine affects the reaction [Butyric Acid results in increased apoptotic process], in U937 Cells (PMID 9344607)
- [Butyric Acid co-treated with Sulfaphenazole] inhibits the reaction [Oxalic Acid results in increased apoptotic process], in Kidney, Cell Line (PMID 37414240)
- Butyric Acid inhibits the reaction [Oxalic Acid results in increased apoptotic process], in Kidney, Cell Line (PMID 37414240)
- Butyric Acid results in increased apoptotic process, in Liver, Cell Line, Tumor (PMID 11964082)
